DZIP3 (DAZ interacting protein 3, zinc finger)
Signalling relations curated in SPIKE. Organism: Homo sapiens.

- Upstream: NCOR-HDAC3 activates (+) the regulation of H2A by DZIP3 by physical interaction, acting on DZIP3 [Zhou 2008, PMID 18206970]
- Upstream: NCOR-HDAC3 activates (+) DZIP3 by physical interaction. Involved in the recruitment [Zhou 2008, PMID 18206970]
- Downstream: DZIP3 inhibits (-) H2A by ubiquitination, acting on H2AZ1 [Zhou 2008, PMID 18206970]
- Downstream: DZIP3 inhibits (-) the FACT complex-H2A interaction by mrna stability, acting on SSRP1 [Zhou 2008, PMID 18206970]
- Interacts with: UBE2D4 (Y2H) [PMID 19549727]; UBE2Z (Y2H) [PMID 19549727]; AKTIP (Y2H) [PMID 19549727]; ZMYND10 (Y2H) [PMID 19549727]; UBE2L6 (Y2H) [PMID 19549727]; ATXN1 (Y2H) [PMID 16713569]; UBE2R2 (Y2H) [PMID 19549727]; BECN1 (IP) [PMID 20562859]; UBE2E3 (Y2H) [PMID 19549727]; UBE2D1 (Y2H) [PMID 19549727]; UBE2D2 (Y2H) [PMID 19549727]; UBE2D3 (Y2H) [PMID 19549727]; UBE2E1 (Y2H) [PMID 19549727]; UBE2I (Y2H) [PMID 19549727]; UBE2V2 (Y2H) [PMID 19549727]; UBE2V1 (Y2H) [PMID 19549727]; DAZ1 (Y2H) [PMID 12511597]